DTTP biosynthesis in Klebsiella pneumoniae subsp. pneumoniae (strain ATCC 700721 / MGH 78578)

Class: Pyrimidine metabolism

Member: Thymidylate synthase, gene thyA (KPN78578_31730), UniProt A6TDG3, EC 2.1.1.45
  dUMP + (6R)-5,10-methylene-5,6,7,8-tetrahydrofolate = 7,8-dihydrofolate + dTMP [RHEA:12104]
  Location: Cytoplasm
  Function: Catalyzes the reductive methylation of 2'-deoxyuridine-5'-monophosphate (dUMP) to 2'-deoxythymidine-5'-monophosphate (dTMP) while utilizing 5,10-methylenetetrahydrofolate (mTHF) as the methyl donor and reductant in the reaction, yielding dihydrofolate (DHF) as a by-product. This enzymatic reaction provides an intracellular de novo source of dTMP, an essential precursor for DNA biosynthesis.
  Evidence for the pathway: by sequence model
